Decreased, Triiodothyronine (T3) leads to Altered, Photoreceptor patterning
Key event relationship 2378, AOP-Wiki
Upstream event: Decreased, Triiodothyronine (T3)
Downstream event: Altered, Photoreceptor patterning

Taxa (evidence): zebrafish

Part of:
- Thyroperoxidase inhibition leading to altered visual function via altered photoreceptor patterning (AOP 365)

Description:
Thyroid hormone signaling coordinates cell fate of photoreceptors in the visual system, especially during development and growth. Although different taxonomic groups differ in their photoreceptor subtypes, in general across species, thyroid hormone action promotes a shift of spectral sensitivity of opsins toward longer wavelengths. Decreased serum levels of triiodothyronine (T3), the more biologically active thyroid hormone, can alter photoreceptor patterning.

Biological plausibility:
It is widely accepted that thyroid hormones play a role in the development of the visual system, and specifically in the development of the normal photoreceptor pattern in the retina. It follows that decreased availability of T3 in serum disrupts the normal photoreceptor pattern.

Empirical evidence:
There is ample evidence across species that thyroid hormones (TH) promote a switch/shift to photoreceptors with opsins sensitive to longer wavelengths:
-
Thyroid hormone action is known to be required for M-opsin identity in mice (and rats)
-
Using thrb2 knockout mice, Ng et al. (2001) showed that TH reduces S (short wavelength opsin) cones and promotes M (medium wavelength opsin) cones.
-
Roberts et al. (2006) also showed that exogenous TH inhibits S-opsin expression, but activates M-opsin expression via thrbeta2 action. Furthermore, they found a spatial TH gradient with more TH in the dorsal retina, that corresponded to the spatial pattern of more M-opsin in the dorsal retina, confirming that THs determine spatial patterning of photoreceptors.
-
Ng et al. (2011) concluded that in mice photoreceptor diversity originates in a common precursor with default S cone properties and differentiation is a two-step process where neural retina leucine zipper factor (NRL) first promotes differentiation of a fraction of precursor cells to rods and thrbeta2 secondly promotes differentiation of another fraction to M cones.
-
Glaschke et al. (2010) showed that a postnatal decrease in serum thyroid hormone resulted in upregulation of S opsin was upregulated in all cones, whereas M opsin was downregulated throughout the retina.
-
Glaschke et al. (2011) showed that TH also controls adult cone opsin expression. Methimazole-induced suppression of serum TH in adult mice and rats yielded no changes in cone numbers but reversibly altered cone patterns by activating the expression of S-cone opsin and repressing the expression of M-cone opsin. Treatment of athyroid mice with TH restored a wild-type pattern of cone opsin expression that reverted back to the mutant S-opsin-dominated pattern after termination of treatment. No evidence for cone death or the generation of new cones from retinal progenitors was found in retinas that shifted opsin expression patterns.
-
Gamborino et al. () found a delay in photoreceptor outer segment morphogenesis (in relation
to retarded disc formation) and significantly lower values for ganglion cell nuclear volumes (p > 0.001) and
nuclear pore density (p > 0.01) in the TH deficient rats
-
Ma Ding (2016) found out that treatment with thyroid hormone triiodothyronine (T3) or induction of high T3 by deleting the hormone-inactivating enzyme type 3 iodothyronine deiodinase (DIO3) causes cone death in mice.
-
Salmonids undergo indirect development with an intermediate metamorphosis. In salmonids, this includes a switch from UV cones to blue cones (Cheng et al., 2006). Thyroid hormone action is known to be required for this opsin switch:
-
Allison et al. (2006) showed that increasing thyroid hormone (TH) levels led to UVS cone degeneration in rainbow trout, which is part of metamorphosis that prepares them for deeper/marine waters. After the cessation of TH treatment, UVS cones regenerated in the retina. Labeling demonstrated that UVS cone degeneration occurs via programmed cell death.
-
Cheng et al. (2006): Thyroid hormone induced a reversible UV-to-blue opsin switch in differentiated single cones of juvenile salmonids (alevin and parr stages), but did not have a similar effect on the retina of older fish (smolt stage).
-
Gan and Flamarique (2010) showed that thyroid hormone accelerated opsin expression in differentiating cones and induced the opsin switch (from UV sensitive cones to blue cones sensitive to longer wavelengths) in differentiated single cones, whereas propylthiouracil (PTU) repressed the opsin switch in the salmonid retina. TRalpha spatial expression patterns paralleled the progression of the opsin switch.
-
Suliman and Novales Flamarique (2014): In both alevins and smolt (large juvenile rainbow trout) of rainbow trout, thyroid hormone treatment significantly increased the wavelength of maximum absorbance of the M and L visual pigments. While in alevins this was accompanied by a switch of S-opsin expression from UV to blue opsin, opsin expression in smolt remained unchanged.
-
Duval and Allison (2018): TH promotes red cones and restricts UV cones via thrb during early development of zebrafish. During later development it additionally restricts blue cones.
-
Thyroid hormone action is known to be required for long-wavelength-sensitive cone identity in zebrafish.
-
Suzuki et al. (2013): Thyroid hormone receptor β2 expression in cone precursors is required to produce pure red cones.
-
Houbrechts et al. (2016): Knockdown of deiodinase 1 and 2 in zebrafish embryos (expected to result in decreased levels of T3) decreased expression of opsins and decreased the numbers of each cone type.
-
Van Camp et al. (2019) showed that deiodinase 2 knockout in zebrafish (expected to result in decreased levels of T3) reduced the numbers of red (long-wavelength-sensitive)/green (medium-wavelength-sensitive) cones and rods.
-
Mackin et al. (2019):
-
Fluorescent lws reporters permitted direct visualization of individual cones switching expression from lws2 to lws1 (with longer wavelength sensitivity) in zebrafish treated with TH.
-
Athyroidism increased lws2 and reduced lws1, except within a small ventral domain of lws1 that was likely sustained by retinoic acid signaling.
-
Changes in lws abundance and distribution in athyroid zebrafish were rescued by TH, demonstrating essentiality of decreased TH levels for the downstream effect of altered photoreceptor patterning, and demonstrating plasticity of cone phenotype.
-
The intracellular presence of T3 was consistent with the fraction of LWS cones that switch from lws2 to lws1 expression, supporting the importance of T3.
-
In juvenile zebrafish treated with T4, transcript abundance of both short-wavelength-sensitive opsins sws1 (UV opsin) and sws2 (blue opsin) was reduced.
-
TH treatment also regulated the rh2 (medium-wavelength-sensitive, green cone) array, with athyroidism reducing abundance of distal members that are sensitive to longer wavelengths.
-
winter flounder, a species that undergoes metamorphosis:
-
Mader and Cameron (2006): TH signaling significantly affects, in a targeted manner, the photoreceptor pattern during retinal growth and regeneration. More specifically, evidence suggests that TH is required for specification of rods (i.e. manifestation of the rod as opposed to cone photoreceptor lineage), while TH influences the differentiation (i.e., expression of particular opsins), but perhaps not specification, of cone photoreceptors.

Uncertainties and inconsistencies:
-
Mackin et al. (2019): All 4 cone opsins are regulated by T4. However, in athyroid juvenile zebrafish, sws1 and sws2 levels were not different compared to controls, findings which are not consistent with endogenous functions for TH signaling in regulation of these genes in juvenile zebrafish.
-
Some studies show that TH can still alter opsin expression in later life stages after retinal development, while other studies report that opsin expression remains unaltered but the wavelength where maximal absorbance occurs increases.

Taxonomic applicability:
-
Taxonomic applicability
-
The function of thyroid hormones in regulating eye development including photoreceptor patterning is highly conserved across vertebrates (Viets et al., 2016)
-
Species that undergo noticeable metamorphosis seem to have more plasticity in opsin expression both at the embryonic stage and when the retina is fully differentiated (Suliman and Flamarique, 2014).
-
Life-stage applicability
-
Mackin et al. (2019): Lws and Rh2 differential Expression Remains Plastic to the Effects of TH Signaling through Juvenile Growth.
-
Mackin et al. (2019): components of the zebrafish rh2 opsin gene array can also be regulated by exogenous T3 in larval zebrafish.
-
Sex applicability
-
Zebrafish are undifferentiated gonochorists since both sexes initially develop an immature ovary (Maack and Segner, 2003). Immature ovary development progresses until approximately the onset of the third week. Later, in female fish immature ovaries continue to develop further, while male fish undergo transformation of ovaries into testes. Final transformation into testes varies among male individuals, however finishes usually around 6 weeks post fertilization. Effects on photoreceptor patterning resulting from altered T3 levels during early development are therefore expected to be independent of sex.
-
-
-
-
Glaschke et al. (2011) showed that TH also controls adult cone opsin expression in mice and rats.
-
Mader and Cameron (2006): Premetamorphic winter flounder express only RH2 opsin. During metamorphosis they develop a new repertoire of opsins (RH1, SWS2, RH2, and LWS). the phenotypic organization of the premetamorphic retina, which is produced during low TH conditions, is consistent with the premetamorphic-like retina produced by the growing postmetamorphic retina during induced hypothyroidic conditions. Additionally, a similar effect of TH upon photoreceptor production was observed for regenerating postmetamorphic retina. This suggests that regeneration of the adult vertebrate retina involves a recapitulation of the mechanisms that drive and direct cytogenesis during normal development and growth
-
While in early life stages during retinal development, TH alters opsin expression and photoreceptor fate, during later stages TH treatment does not always result in altered opsin expression:
-
Allison et al. (2004) showed that thyroid hormone treatment increases the wavelength of maximum absorbance of photoreceptors in adult zebrafish, and this could not be explained by changes in opsin expression.
-
Suliman and Novales Flamarique (2014): Opsin expression did not change in young juveniles of zebrafish or killifish treated with TH.

References:
Allison, W.T., Dann, S.G., Veldhoen, K.M., Hawryshyn, C.W., 2006. Degeneration and regeneration of ultraviolet cone photoreceptors during development in rainbow trout. Journal of Comparative Neurology 499, 702-715.
Allison, W.T., Haimberger, T.J., Hawryshyn, C.W., Temple, S.E., 2004. Visual pigment composition in zebrafish: Evidence for a rhodopsin-porphyropsin interchange system. Visual Neuroscience 21, 945-952.
Cheng, C.L., Flamarique, I.N., Harosi, F.I., Rickers-Haunerland, J., Haunerland, N.H., 2006. Photoreceptor layer of salmonid fishes: Transformation and loss of single cones in juvenile fish. Journal of Comparative Neurology 495, 213-235.
Ding XQ, Ma H. (2016) Thyroid Hormone Signaling and Cone Photoreceptor Viability. In: Bowes Rickman C., LaVail M., Anderson R., Grimm C., Hollyfield J., Ash J. (eds) Retinal Degenerative Diseases. Advances in Experimental Medicine and Biology, vol 854. Springer, Cham. https://doi.org/10.1007/978-3-319-17121-0_81
DuVal, M.G., Allison, W.T., 2018. Photoreceptor Progenitors Depend Upon Coordination of gdf6a, thr beta, and tbx2b to Generate Precise Populations of Cone Photoreceptor Subtypes. Investigative Ophthalmology & Visual Science 59, 6089-6101.
Gamborino, M. J., Sevilla-Romero, E., Muñoz, A., Hernández-Yago, J., Renau-Piqueras, J., & Pinazo-Durán, M. D. (2001). Role of thyroid hormone in craniofacial and eye development using a rat model. Ophthalmic Research, 33(5), 283–291. https://doi.org/10.1159/000055682
Gan, K.J., Flamarique, I.N., 2010. Thyroid Hormone Accelerates Opsin Expression During Early Photoreceptor Differentiation and Induces Opsin Switching in Differentiated TR alpha-Expressing Cones of the Salmonid Retina. Developmental Dynamics 239, 2700-2713.
Glaschke, A., Glosmann, M., Peichl, L., 2010. Developmental Changes of Cone Opsin Expression but Not Retinal Morphology in the Hypothyroid Pax8 Knockout Mouse. Investigative Ophthalmology & Visual Science 51, 1719-1727.
Glaschke, A., Weiland, J., Del Turco, D., Steiner, M., Peichl, L., Glosmann, M., 2011. Thyroid Hormone Controls Cone Opsin Expression in the Retina of Adult Rodents. Journal of Neuroscience 31, 4844-4851.
Houbrechts, A.M., Vergauwen, L., Bagci, E., Van Houcke, J., Heijlen, M., Kulemeka, B., Hyde, D.R., Knapen, D., Darras, V.M., 2016. Deiodinase knockdown affects zebrafish eye development at the level of gene expression, morphology and function. Molecular and Cellular Endocrinology 424, 81-93.
Maack, G., Segner, H., 2003. Morphological development of the gonads in zebrafish. Journal of Fish Biology 62, 895-906.
Mackin, R.D., Frey, R.A., Gutierrez, C., Farre, A.A., Kawamura, S., Mitchell, D.M., Stenkamp, D.L., 2019. Endocrine regulation of multichromatic color vision. Proceedings of the National Academy of Sciences of the United States of America 116, 16882-16891.
Mader, M., Cameron, D., 2006. Effects of induced systemic hypothyroidism upon the retina: Regulation of thyroid hormone receptor alpha and photoreceptor production. Molecular Vision 12, 915-930.
Ng, L., Hurley, L.B., Dierks, B., Srinivas, M., Salto, C., Vennstrom, B., Reh, T.A., Forrest, D., 2001. A thyroid hormone receptor that is required for the development of green cone photoreceptors. Nature Genetics 27, 94-98.
Ng, L., Lu, A., Swaroop, A., Sharlin, D.S., Swaroop, A., Forrest, D., 2011. Two transcription factors can direct three photoreceptor outcomes from rod precursor cells in mouse retinal development. J Neurosci 31, 11118-11125.
Roberts, M.R., Srinivas, M., Forrest, D., Morreale de Escobar, G., Reh, T.A., 2006. Making the gradient: thyroid hormone regulates cone opsin expression in the developing mouse retina. Proc Natl Acad Sci U S A 103, 6218-6223.
Suliman, T., Flamarique, I.N., 2014. Visual Pigments and Opsin Expression in the Juveniles of Three Species of Fish (Rainbow Trout, Zebrafish, and Killifish) Following Prolonged Exposure to Thyroid Hormone or Retinoic Acid. Journal of Comparative Neurology 522, 98-117.
Suzuki, S.C., Bleckert, A., Williams, P.R., Takechi, M., Kawamura, S., Wong, R.O.L., 2013. Cone photoreceptor types in zebrafish are generated by symmetric terminal divisions of dedicated precursors. Proceedings of the National Academy of Sciences of the United States of America 110, 15109-15114.
Vancamp, P., Houbrechts, A.M., Darras, V.M., 2019. Insights from zebrafish deficiency models to understand the impact of local thyroid hormone regulator action on early development. General and Comparative Endocrinology 279, 45-52.
Viets, K., Eldred, K.C., Johnston, R.J., 2016. Mechanisms of Photoreceptor Patterning in Vertebrates and Invertebrates. Trends in Genetics 32, 638-659.